Jasmonate Signaling Pathway Modulates Plant Defense, Growth, and Their Trade-Offs
Jasmonate Signaling Pathway Modulates Plant Defense, Growth, and Their Trade-Offs. Cong Li, et al. Int J Mol Sci. 2022 Apr;23(7):3945. PMC8999811, F1

Biosynthesis and core signaling pathways of jasmonic acid (JA) in Arabidopsis and Marchantia polymorpha. There are three synthetic pathways in Arabidopsis (right): (1) the 18:3 pathway; (2) the 16:3 pathway; and (3) the independent OPR3 pathway, in which the cytoplasm JAR1 catalyzes JA to form JA-Ile with biological activity. JA-Ile interacts with the COI1-JAZ complex to degrade JAZ(s) by ubiquitination through the 26S proteasome degradation pathway. The difference in jasmonic acid evolution between Marchantia polymorpha (left) and Arabidopsis is mainly reflected in (1) the number of JAZ and MYC genes in M. polymorpha and Arabidopsis; (2) the bioactive COI1-JAZ ligand is dnOPDA in M. polymorpha, but JA-Ile in Arabidopsis. The mechanisms of MYC and MED25 in the JA signaling pathway in M. polymorpha are not proven (question mark). Ub, ubiquitin. Arrows: activations; bar-headed arrows: repressions.

Candidate Homo sapiens genes, from OCR of the figure and alias matching: LOX, CUL1, MED25, MYC
